Organism: Homo sapiens
Source: CollecTRI2
Regulator class: DNA-binding transcription factor
Content: signed links from curated resources and from text mining of abstracts (ExTRI2); counts in brackets are statements of an increase or a decrease

Activated targets (1):
- MMP13 (matrix metallopeptidase 13): ExTRI2 (2 up, 0 down); PMID 33347923

Repressed targets (1):
- COL2A1 (collagen type II alpha 1 chain): ExTRI2; PMID 33347923

Regulator: ZNF440 (zinc finger protein 440)
